MNXR158355: HMR 0439

Reaction: (10Z,13Z,16Z)-docosatrienoate [side 1] + H(+) [side 2] + ADP [side 2] + phosphate [side 2] = (10Z,13Z,16Z)-docosatrienoate [side 2] + ATP [side 2] + H2O [side 2]
Mass and charge balanced. Transport between compartments.
Compounds:
- (10Z,13Z,16Z)-docosatrienoate (MNXM149265; chebi:82903), C22H37O2, charge -1, SMILES CCCCC/C=C\C/C=C\C/C=C\CCCCCCCCC(=O)[O-]
- H(+) (MNXM1; mnx:PROTON), H, charge 1, SMILES [H+]
- ADP (MNXM40333; chebi:456216), C10H12N5O10P2, charge -3, SMILES NC1=NC=NC2=C1N=CN2[C@@H]1O[C@H](COP(=O)([O-])OP(=O)([O-])[O-])[C@@H](O)[C@H]1O
- phosphate (MNXM9; chebi:43474), HO4P, charge -2, SMILES [H]OP(=O)([O-])[O-]
- ATP (MNXM3; chebi:30616), C10H12N5O13P3, charge -4, SMILES NC1=NC=NC2=C1N=CN2[C@@H]1O[C@H](COP(=O)([O-])OP(=O)([O-])OP(=O)([O-])[O-])[C@@H](O)[C@H]1O
- H2O (WATER; mnx:WATER), H2O, charge 0, SMILES [H]O[H]

The same reaction in each source database:
- BiGG HMR_0439 (HMR 0439): ADP C10H12N5O10P2 [cytosol] + H+ [cytosol] + Phosphate [cytosol] + 10Z,13Z,16Z-Docosatriynoic Acid [extracellular] = ATP C10H12N5O13P3 [cytosol] + H2O H2O [cytosol] + 10Z,13Z,16Z-Docosatriynoic Acid [cytosol]
